A logical model

- CREB: levels 0-1. CREB1 = cAMP responsive element binding protein 1  VARIABLE: CREB phosphorylation level  MSK1 mediates the mitogen-stimulated phoshphorylation of CREB. PMID:15187187  DUSP1, FOS and BCL2 are CREB target genes. PMID:19815709
- RSK: levels 0-1. RPS6KA1 = ribosomal protein S6 kinase, 90kDa, polypeptide 1 RPS6KA2 = ribosomal protein S6 kinase, 90kDa, polypeptide 2 RPS6KA3 = ribosomal protein S6 kinase, 90kDa, polypeptide 3 RPS6KA6 = ribosomal protein S6 kinase, 90kDa, polypeptide 6  VARIABLE: RSK (any isoform) phosphorylation level  RSK2 is a well known ERK substrate in the cytoplasm and has been shown to undergo autophosphorylation after ERK phosphorylation. PMID:15239952  Phosphorylation by both ERKs and their downstream RSKs can stabilise the c-Fos protein for several hours. The combination of these phosphorylations allows c-Fos sus
- SMAD: levels 0-1. SMAD2 = SMAD family member 2 SMAD3 = SMAD family member 3 SMAD4 = SMAD family member 4  VARIABLE: SMAD gene (any isoform) expression level  Smad-dependent gene expression can provoke p38 activation in response to TGFbeta. GADD45beta was identified as the TGFbeta-inducible gene whose expression activates the p38 pathway. PMID:21614932
- MTK1: levels 0-1. MAP3K4 = mitogen-activated protein kinase kinase kinase 4  VARIABLE: MTK1 phosphorylation level  The delayed activation of p38 by TGFbeta is mediated mainly by Smad-dependent GADD45beta expression and by its subsequent activation of MTK1. Expression of GADD45 genes in mammalian cells strongly activates co-expressed MTK1, as well as p38 and JNK, the MAPKs downstream of MTK1. PMID:21614932
- SPRY: levels 0-1. SPRY2 = sprouty homolog 2 (Drosophila)  VARIABLE: SPRY2 phosphorylation level  Spry is induced by activated ERK, through phosphorylation on Tyr55. It positively regulates EGFR signalling by sequestering Cbl, whereas it negatively regulates FGFR signalling by sequestering Grb2 from FSR2. PMID:15173823
- RAF: levels 0-1. RAF1 = v-raf-1 murine leukemia viral oncogene homolog 1 BRAF = v-raf murine sarcoma viral oncogene homolog B1 ARAF = v-raf murine sarcoma 3611 viral oncogene homolog  VARIABLE: RAF (any isoform) phosphorylation  Once activated, Raf family members are capable of initiating the phosphorylation cascade, whereby Raf activates MEK, and MEK in turn activates ERK. PMID:17496910  PKCalpha directly phosphorylates and activates Raf-1. PMID:8321321  Activated Ras recruits cytoplasmic Raf (MAPKKK) for activation. There are three mammalian serine/threonine Raf kinases: A-Raf, B-Raf, and Raf-1 (also known a
- GAB1: levels 0-1. GAB1 = GRB2-associated binding protein 1  VARIABLE: GAB1 phosphorylation level  Grb2 recruits the docking protein Gab1, which is tyrosine phosphorylated by EGFR or FGFR, leading to recruitment and activation of the PI3K-Akt cell survival pathway. PMID:15567848  Recruitment of PI 3-kinase by Gab1 results in a positive-feedback loop mediated by binding of the PH domain of Gab1 to the product of PI3-kinase activation, phosphatidylinositol-3,4,5-triphosphate. PMID:15199124
- PDK1: levels 0-1. PDK1 = pyruvate dehydrogenase kinase, isozyme 1  VARIABLE: PDK1 activation level  PDK1 is a PI3K target, leading to activation of p70 and subsequent cell growth. Signaling proteins with pleckstrin-homology (PH) domains accumulate at sites of PI3K activation by directly binding to PI(3,4,5)P3. Of particular interest are the protein serine-threonine kinases Akt and phosphoinositide-dependent kinase 1 (PDK1). Association with PI(3,4,5)P3 at the membrane brings these proteins into proximity and facilitates phosphorylation of Akt by PDK1. This phosphorylation stimulates the catalytic activity of Ak
- p70: levels 0-1. RPS6KB1 = ribosomal protein S6 kinase, 70kDa, polypeptide 1 RPS6KB2 = ribosomal protein S6 kinase, 70kDa, polypeptide 2  VARIABLE: p70 (any isoform) phosphorylation level  PDK1 is a PI3K target, leading to activation of p70 (through phosphorylation) and subsequent cell growth. PMID:12040186  p70 activation requires both ERK cascade and PI3K/AKT cascade, at least in some cell types. PMID:11940578, PMID:10601235, PMID:11431469
- p14: levels 0-1. CDKN2A = cyclin-dependent kinase inhibitor 2A (melanoma, p16, inhibits CDK4)  VARIABLE: p14 activation level  MYC inhibits p16, whereas it activates p14. The MDM2 gene is transcriptionally inhibited by p14. PMID:17158541
- FOXO3: levels 0-1. FOXO3 = forkhead box O3  VARIABLE: FOXO3 phosphorylation level  JNK phosphorylates MST1 at serine 82, which leads to the enhancement of MST1 activation. The activation of MST1 phosphorylates FOXO3 at serine 207 and promotes cell death. PMID:20028971  FOXO3a promotes apoptosis through activation of PUMA. PMID:20978166  Phosphorylation of FOXO3 by Akt creates a binding site for the 14-3-3 family of proteins. The complex of FOXO3 and 14-3-3 is retained in the cytosol, blocking transcription of genes normally stimulated by FOXO3. PMID:12040186
- RAS: levels 0-1. HRAS = v-Ha-ras Harvey rat sarcoma viral oncogene homolog KRAS = v-Ki-ras2 Kirsten rat sarcoma viral oncogene homolog NRAS = neuroblastoma RAS viral (v-ras) oncogene homolog  VARIABLE: RAS (any isoform) phosphorylation level  Grb2 molecules recruit the nucleotide exchange factor SOS, leading to the activation of the Ras-MAPK signaling cascade. Most of the signals activating the ERK pathway are initiated through receptor-mediated activation of the small G-protein, Ras. Ras is a membrane-bound protein activated through the exchange of bound GDP to GTP. The process of activating Ras thereby requi
- SOS: levels 0-1. SOS1 = son of sevenless homolog 1 (Drosophila) SOS2 = son of sevenless homolog 2 (Drosophila)  VARIABLE: SOS (any isoform) recruitment by GRB2  Sos is recruited from the cytosol to the plasma membrane as a result of its constitutive interaction with Grb2. It is in an autoinhibited state. PMID:17496910  The signaling pathways activated by FGFRs substantially overlap with those activated by EGFRs. Grb2 molecules bound to FRS2 recruit the nucleotide exchange factor SOS, leading to the activation of the Ras-MAPK signaling cascade. The process of activating Ras requires the recruitment of proteins
- MDM2: levels 0-1. MDM2 = Mdm2, p53 E3 ubiquitin protein ligase homolog (mouse)  VARIABLE: MDM2 gene expression level  The Mdm2 protein is involved in an autoregulatory feedback loop with p53, thus controlling its activity. Increased p53 levels transactivate the MDM2 promoter causing its upregulation. The translated protein then binds to p53 and transports it to the proteasome for ubiquitin-mediated degradation. The resultant lowered p53 levels then reduce the levels of Mdm2. The MDM2 gene is, in turn, transcriptionally inhibited by p14, providing another fine level of control for p53 activity. PMID:17158541  Ef
- BCL2: levels 0-1. BCL2 = B-cell CLL/lymphoma 2  VARIABLE: BCL2 activation level (implies gene expression)  Modelling hypotheses: CREB is needed for BCL2 gene expression, AKT is needed for BCL2 activation.  DUSP1, FOS, BCL2 are CREB target genes. PMID:19815709  Akt phosphorylation of the apoptosis-inducing protein Bad creates a binding site for 14-3-3 proteins and prevents Bad from binding to Bcl-2 family members Bcl-2 and Bcl-XL, thus releasing them for a cell survival response. PMID:12040186
- TAK1: levels 0-1. MAP3K7 = mitogen-activated protein kinase kinase kinase 7  VARIABLE: TAK1 phosphorylation level  Activated TGFBR1/TGFBR2 complex attracts the TAB2/TAB3 proteins which promote activation of TAK1 (by phosphorylation), leading to activation of p38 and JNK. PMID:20060931
- MAP3K1_3: levels 0-1. MAP3K1 = mitogen-activated protein kinase kinase kinase 1 MAP3K2 = mitogen-activated protein kinase kinase kinase 2 MAP3K3 = mitogen-activated protein kinase kinase kinase 3  VARIABLE: MAP3K1/2/3 (any isoform) phosphorylation level  The GTP-dependent coupling of MEKK1 to Ras indicates that MEKK1 may be an effector for those agonists that recruit JNK through Ras-dependent mechanisms. MEKK1 selectively activates the endogenous JNK pathway. MEKK1 can activate MEK4 and MEK7 in vivo. MEKK2 and MEKK3 can activate JNK, p38 and ERK pathways. PMID:11274345
- PTEN: levels 0-1. PTEN = phosphatase and tensin homolog  VARIABLE: PTEN protein expression level  p53 induces transcription of the PTEN gene and elevates cellular levels of the PTEN protein, which in turn inhibits activation of Akt. PMID:12217521
- HIF1: levels 0-1
- EGF: levels 0-1
- VEGF: levels 0-1
- Oxygen_supply: levels 0-1; fixed
- Necrosis: levels 0-1

Logical rules
- Apoptosis: level 1 if not BCL2 and not ERK and FOXO3 and p53; otherwise 0
   inputs: ERK (inhibits), FOXO3 (activates), BCL2 (inhibits), p53 (activates)
   PMID 20978166, PMID 19641508, PMID 12792650, PMID 12040186
- Growth_Arrest: level 1 if p21; otherwise 0
   inputs: p21 (activates)
   PMID 8614832
- Proliferation: level 1 if p70 and MYC and not p21; otherwise 0
   inputs: p70 (activates), p21 (inhibits), MYC (activates)
   PMID 12040186, PMID 11805123, PMID 8614832
- ERK: level 1 if MEK1_2; otherwise 0
   inputs: MEK1_2 (activates)
   PMID 17496910, PMID 18039929, PMID 15173823, PMID 12792650, PMID 15187187, PMID 15239952
- p38: level 1 if (TAOK and MAP3K1_3) or (MAP3K1_3 and MTK1) or (TAOK and MTK1) or (TAK1 and MTK1) or (TAK1 and MAP3K1_3) or (TAK1 and TAOK) or ((TAOK or MTK1 or MAP3K1_3 or TAK1) and not DUSP1); otherwise 0
   inputs: DUSP1 (inhibits), MTK1 (activates), TAK1 (activates), TAOK (activates), MAP3K1_3 (activates)
   PMID 21614932, PMID 19436832, PMID 11274345, PMID 15187187, PMID 20506250, PMID 18039929
- JNK: level 1 if (TAOK and MAP3K1_3) or (MAP3K1_3 and MTK1) or (TAOK and MTK1) or (TAK1 and MTK1) or (TAK1 and MAP3K1_3) or (TAK1 and TAOK) or ((TAOK or MTK1 or MAP3K1_3 or TAK1) and not DUSP1); otherwise 0
   inputs: DUSP1 (inhibits), MTK1 (activates), TAK1 (activates), TAOK (activates), MAP3K1_3 (activates)
   PMID 21614932, PMID 19436832, PMID 20028971, PMID 11274345, PMID 20060931
- p53: level 1 if (ATM and p38) or ((ATM or p38) and not MDM2); otherwise 0
   inputs: MDM2 (inhibits), ATM (activates), p38 (activates)
   PMID 15140942, PMID 21614932, PMID 17158541, PMID 11274345, PMID 19641508, PMID 12217521
- p21: level 1 if not AKT and p53; otherwise 0
   inputs: p53 (activates), AKT (inhibits)
   PMID 11882383, PMID 17158541, PMID 8614832
- TGFBR: level 1 if TGFBR_stimulus; otherwise 0
   inputs: TGFBR_stimulus (activates)
   PMID 21614932, PMID 17673906
- EGFR: level 1 if (EGFR_stimulus or SPRY) and not (PKC or GRB2); otherwise 0
   inputs: GRB2 (inhibits), SPRY (activates), EGFR_stimulus (activates), PKC (inhibits)
   PMID 15567848, PMID 15173823, PMID 6321473, PMID 17496910, PMID 2472219
- FGFR3: level 1 if FGFR3_stimulus and not (GRB2 or PKC); otherwise 0
   inputs: GRB2 (inhibits), FGFR3_stimulus (activates), PKC (inhibits)
   PMID 15567848, PMID 11447289, PMID 1656221, PMID 9694798, PMID 8622701, PMID 14699054
- ATM: level 1 if DNA_damage; otherwise 0
   inputs: DNA_damage (activates)
   PMID 18235226, PMID 18855897, PMID 15140942
- TAOK: level 1 if ATM; otherwise 0
   inputs: ATM (activates)
   PMID 18855897, PMID 21614932
- MAX: level 1 if p38; otherwise 0
   inputs: p38 (activates)
   PMID 11274345
- GRB2: level 1 if EGFR or FRS2 or TGFBR; otherwise 0
   inputs: EGFR (activates), FRS2 (activates), TGFBR (activates)
   PMID 17496910, PMID 15567848, PMID 11997436, PMID 17673906, PMID 11447289
- FRS2: level 1 if FGFR3 and not SPRY and not GRB2; otherwise 0
   inputs: FGFR3 (activates), GRB2 (inhibits), SPRY (inhibits)
   PMID 11447289, PMID 15173823, PMID 11997436
- PI3K: level 1 if GAB1 or (RAS and SOS); otherwise 0
   inputs: SOS (activates), GAB1 (activates), RAS (activates)
   PMID 15567848, PMID 15199124, PMID 21779497
- AP1: level 1 if JUN and (FOS or ATF2); otherwise 0
   inputs: ATF2 (activates), JUN (activates), FOS (activates)
   PMID 11274345, PMID 18039929
- PPP2CA: level 1 if p38; otherwise 0
   inputs: p38 (activates)
   PMID 18039929
- MEK1_2: level 1 if (RAF or MAP3K1_3) and not (PPP2CA or AP1); otherwise 0
   inputs: AP1 (inhibits), PPP2CA (inhibits), RAF (activates), MAP3K1_3 (activates)
   PMID 17496910, PMID 18039929
- DUSP1: level 1 if CREB; otherwise 0
   inputs: CREB (activates)
   PMID 19815709, PMID 19436832
- MYC: level 1 if (MSK and MAX) or (MSK and AKT); otherwise 0
   inputs: MSK (activates), MAX (activates), AKT (activates)
   PMID 17158541, PMID 11274345, PMID 12040186, PMID 11805123
- AKT: level 1 if PDK1 and not PTEN; otherwise 0
   inputs: PTEN (inhibits), PDK1 (activates)
   PMID 15567848, PMID 12040186, PMID 11882383, PMID 10869359, PMID 11850850, PMID 12217521
- PLCG: level 1 if EGFR or FGFR3; otherwise 0
   inputs: EGFR (activates), FGFR3 (activates)
   PMID 1656221, PMID 2472219, PMID 15567848, PMID 17496910, PMID 16488589
- PKC: level 1 if PLCG; otherwise 0
   inputs: PLCG (activates)
   PMID 15567848, PMID 6321473, PMID 8321321, PMID 9694798, PMID 8622701, PMID 14699054
- GADD45: level 1 if SMAD or p53; otherwise 0
   inputs: p53 (activates), SMAD (activates)
   PMID 21614932, PMID 11274345
- ELK1: level 1 if ERK or JNK or p38; otherwise 0
   inputs: ERK (activates), p38 (activates), JNK (activates)
   PMID 16393692, PMID 20506250, PMID 11274345
- FOS: level 1 if ERK and RSK and (ELK1 or CREB); otherwise 0
   inputs: ERK (activates), CREB (activates), ELK1 (activates), RSK (activates)
   PMID 11274345, PMID 19815709, PMID 16393692
- ATF2: level 1 if JNK or p38; otherwise 0
   inputs: p38 (activates), JNK (activates)
   PMID 11274345
- JUN: level 1 if JNK; otherwise 0
   inputs: JNK (activates)
   PMID 11274345
- MSK: level 1 if ERK or p38; otherwise 0
   inputs: ERK (activates), p38 (activates)
   PMID 15187187, PMID 17158541
- CREB: level 1 if MSK; otherwise 0
   inputs: MSK (activates)
   PMID 15187187, PMID 19815709
- RSK: level 1 if ERK; otherwise 0
   inputs: ERK (activates)
   PMID 15239952, PMID 16393692, PMID 9242373
- SMAD: level 1 if TGFBR; otherwise 0
   inputs: TGFBR (activates)
   PMID 21614932
- MTK1: level 1 if GADD45; otherwise 0
   inputs: GADD45 (activates)
   PMID 21614932
- SPRY: level 1 if ERK; otherwise 0
   inputs: ERK (activates)
   PMID 15173823
- RAF: level 1 if (RAS or PKC) and not (ERK or AKT); otherwise 0
   inputs: ERK (inhibits), AKT (inhibits), PKC (activates), RAS (activates)
   PMID 17496910, PMID 8321321, PMID 18039929, PMID 19933846
- GAB1: level 1 if GRB2 or PI3K; otherwise 0
   inputs: PI3K (activates), GRB2 (activates)
   PMID 15567848, PMID 15199124
- PDK1: level 1 if PI3K; otherwise 0
   inputs: PI3K (activates)
   PMID 12040186
- p70: level 1 if PDK1 and ERK; otherwise 0
   inputs: ERK (activates), AKT (activates), PDK1 (activates)
   PMID 12040186, PMID 11940578, PMID 10601235, PMID 11431469
- p14: level 1 if MYC; otherwise 0
   inputs: MYC (activates)
   PMID 17158541
- FOXO3: level 1 if JNK and not AKT; otherwise 0
   inputs: AKT (inhibits), JNK (activates)
   PMID 20028971, PMID 20978166, PMID 12040186
- RAS: level 1 if SOS or PLCG; otherwise 0
   inputs: PLCG (activates), SOS (activates)
   PMID 18039929, PMID 11274345, PMID 21779497, PMID 16488589
- SOS: level 1 if GRB2 and not RSK; otherwise 0
   inputs: GRB2 (activates), RSK (inhibits)
   PMID 17496910, PMID 18039929, PMID 21779497, PMID 9242373
- MDM2: level 1 if (p53 or AKT) and not p14; otherwise 0
   inputs: p14 (inhibits), p53 (activates), AKT (activates)
   PMID 17158541, PMID 11850850
- BCL2: level 1 if CREB and AKT; otherwise 0
   inputs: CREB (activates), AKT (activates)
   PMID 19815709, PMID 12040186
- TAK1: level 1 if TGFBR; otherwise 0
   inputs: TGFBR (activates)
   PMID 20060931
- MAP3K1_3: level 1 if RAS; otherwise 0
   inputs: RAS (activates)
   PMID 11274345
- PTEN: level 1 if p53; otherwise 0
   inputs: p53 (activates)
   PMID 12217521
- HIF1: level 1 if p70 and ERK and not Oxygen_supply; otherwise 0
   inputs: Oxygen_supply (activates), ERK (activates), p70 (activates)
- EGF: level 1 if HIF1; otherwise 0
   inputs: HIF1 (activates)
- VEGF: level 1 if HIF1; otherwise 0
   inputs: HIF1 (activates)
- Necrosis: level 1 if not Oxygen_supply; otherwise 0
   inputs: Oxygen_supply (inhibits)

This is MAPK_large_HIF1 (GINsim logical model, repository ToonTalk/cancer-model-viewer).



Logical model representing MAPK cascades activation following EGFR, FGFR3, TGFBR and DNA damage stimuli.
Proliferation, Apoptosis and Growth arrest outputs (in blue) provide a readout of the contributions of the three main MAPK pathways (ERK, p38, JNK) to cell fate decision.
Input signals are emphasised in pink, whereas the reference MAPK are emphasised in lila. (part 2 of 2)